DTNA (Homo sapiens): relations recorded in Comparative Toxicogenomics Database
Pathway Commons computed the links between genes from records about chemicals. Many just mean that two genes share a chemical or a treatment in the cited papers.

DTNA has its expression controlled by NOG [PMID 27188386].
DTNA is affected by 17beta-estradiol [PMID 19167446]; 2,2',4,4'-Tetrabromodiphenyl ether [PMID 19095052]; 2,3,7,8-tetrachlorodibenzodioxine [PMID 20106945, 21632981]; 3-methylcholanthrene [PMID 20348232]; Aflatoxin B2 alpha [PMID 30157460]; Enterolactone [PMID 19167446]; FR900359 [PMID 37730182]; Mercury [PMID 16823088]; N(alpha)-methyl-L-tryptophan [PMID 31054353]; Phosphorus [PMID 17715259]; Resveratrol [PMID 19167446]; aflatoxin B1 [PMID 30157460]; aristolochic acid A [PMID 33212167]; benzo[a]pyrene [PMID 27901495, 30157460]; benzo[e]pyrene [PMID 30157460]; bisphenol A [PMID 29275510, 31601247, 34947998]; caffeine [PMID 35688186]; cisplatin [PMID 19561079, 22023808]; copper(II) sulfate [PMID 19549813]; coumestrol [PMID 19167446]; cyclosporin A [PMID 25562108, 27989131]; dorsomorphin [PMID 27188386]; doxorubicin [PMID 29803840]; ethanol [PMID 20621659]; fulvestrant [PMID 31601247].
DTNA is affected by lead(0) [PMID 28903495]; malathion [PMID 37047231]; mercury dibromide [PMID 26272509, 27188386]; methapyrilene [PMID 30157460]; methylmercury chloride [PMID 23179753, 28001369]; nickel atom [PMID 25583101]; phenylmercury acetate [PMID 26272509, 27188386]; potassium chromate [PMID 22714537]; temozolomide [PMID 31758290]; testosterone [PMID 33359661]; thapsigargin [PMID 22378314]; trichostatin A [PMID 24935251]; triclosan [PMID 30510588]; uranium atom [PMID 15672453]; valproic acid [PMID 19101580, 23179753, 24383497, 24935251, 25979313, 26272509 and 2 more]; vorinostat [PMID 26272509, 27188386].
DTNA is in a complex with AHR.